L-lysine biosynthesis via DAP pathway in Lysinibacillus sphaericus (Bacillus sphaericus)

Class: Amino-acid biosynthesis

Sub-pathway: DL-2,6-diaminopimelate from (S)-tetrahydrodipicolinate
Step 1 of 1: Meso-diaminopimelate D-dehydrogenase, gene dapdh, UniProt Q9KWR0, EC 1.4.1.16
  meso-2,6-diaminopimelate + NADP(+) + H2O = (S)-2-amino-6-oxoheptanedioate + NH4(+) + NADPH + H(+) [RHEA:13561] PMID:7430138, PMID:762012
  Regulation: L,L-2,6-diaminopimelate, D,D-2,6-diaminopimelate and meso-2,5-diaminoadipate competitively inhibit the oxidation of meso-2,6-diaminopimelate. L-2-amino-6-methylene-pimelate is also a potent competitive inhibitor (5 uM) of this reaction. Glyoxylate inhibits the reductive amination of L-2-amino-6-oxopimelate about 30%. The enzyme is inhibited completely by p-chloromercuribenzoate and HgCl(2) in vitro.
  Function: Catalyzes the reversible NADPH-dependent reductive amination of L-2-amino-6-oxopimelate, the acyclic form of L-tetrahydrodipicolinate, to generate the meso compound, D,L-2,6-diaminopimelate. Probably plays a role in lysine biosynthesis. Exhibits a high substrate specificity, since alpha-ketoglutarate, pyruvate, oxaloacetate, glyoxylate, alpha-ketobutyrate, alpha-ketovalerate, alpha-ketocaproate, alpha-ketoisocaproate, alpha-ketoisovalerate, and phenylpyruvate are not substrates for the reductive amination reaction, and L,L-2,6-diaminopimelate, D,D-2,6-diaminopimelate, DL-alpha-aminopimelate, meso- and DL-2,5-diaminoadipate, L-djenkolate, L-cystine, L-lysine, S-(beta-aminoethy1)-L-homocysteine, L-ornithine, L-arginine, L-alpha,gamma-diaminobutyrate, L-histidine, L-phenylalanine, L-tyrosine, L-glutamate, L-aspartate, L-leucine, L-valine, L-methionine, L-serine, L-alanine, L-alpha-aminobutyrate, D-lysine, D-glutamate, D-leucine, D-alanine, D-phenylalanine, epsilon-aminocaproate, 7-aminoheptanoate, and 8-aminooctanoate are not substrates for the oxidative deamination reaction. Cannot use NAD(+) or NAD(+) analogs instead of NADP(+) for the oxidative deamination reaction.
